# S-adenosyl-L-methionine:(RS)-norcoclaurine 6-O-methyltransferase
KEGG reaction R05123

Equation
S-Adenosyl-L-methionine + (S)-Norcoclaurine <=> S-Adenosyl-L-homocysteine + (S)-Coclaurine

Compounds
  S-Adenosyl-L-methionine (C00019, C15H22N6O5S)
  S-Adenosyl-L-homocysteine (C00021, C14H20N6O5S)
  (S)-Norcoclaurine (C06160, C16H17NO3)
  (S)-Coclaurine (C06161, C17H19NO3)

Substrate-product pairs
  S-Adenosyl-L-methionine / S-Adenosyl-L-homocysteine (RC00003)
  (S)-Norcoclaurine / (S)-Coclaurine (RC00392)

Pathways
  Isoquinoline alkaloid biosynthesis (map00950)
  Metabolic pathways (map01100)
  Biosynthesis of secondary metabolites (map01110)

Modules
  Reticuline biosynthesis, dopamine + 4HPAA => (S)-reticuline (M00943)

Enzymes
  (RS)-norcoclaurine 6-O-methyltransferase (EC 2.1.1.128)

Orthologs
  (RS)-norcoclaurine 6-O-methyltransferase (K13383)

Cross-references
  RHEA: 31910
